(5-glutamyl)-peptide:amino-acid 5-glutamyltransferase
KEGG reaction R03970

## Equation
3-Cyano-L-alanine + L-Glutamate <=> gamma-Glutamyl-beta-cyanoalanine + H2O

## Compounds
* H2O (C00001, H2O)
* L-Glutamate (C00025, C5H9NO4)
* 3-Cyano-L-alanine (C02512, C4H6N2O2)
* gamma-Glutamyl-beta-cyanoalanine (C05711, C9H13N3O5)

## Substrate-product pairs
* 3-Cyano-L-alanine / gamma-Glutamyl-beta-cyanoalanine (RC00064)
* L-Glutamate / gamma-Glutamyl-beta-cyanoalanine (RC00090)

## Pathways
* Cyanoamino acid metabolism (map00460)

## Enzymes
* gamma-glutamyltransferase (EC 2.3.2.2)

## Orthologs
* gamma-glutamyltranspeptidase / glutathione hydrolase (ggt, K00681): human GGT6, GGT1, GGT7, GGT5; budding yeast ECM38; E. coli ggt
* gamma-glutamyltranspeptidase / glutathione hydrolase / leukotriene-C4 hydrolase (GGT1_5, CD224, K18592): human GGT2, GGT1, GGT5; Arabidopsis GGT3, GGT4, GGT1, GGT2
